Target: MED20
Organism: Homo sapiens
Identifier: Q9H944
Protein name: Mediator of RNA polymerase II transcription subunit 20

Regulation collected from pathway and interaction resources:
1. AR (Androgen receptor) regulates transcription of MED20 [HTRIdb; PMID 20610535]
2. FOXP3 (Forkhead box protein P3) regulates transcription of MED20 [HTRIdb; PMID 20554955]
3. Binding partners, no direction known: CDK19 [HINT, SPIKE; PMID 32707033, 33961781, 17145710]; MED10 [HINT, SPIKE; PMID 14576168, 15175163, 17404243, 24882805, 25281560, 33961781, 35271311, 17145710]; MED14 [HINT, SPIKE; PMID 25281560, 33707221, 33902107, 33958484, 33961781, 35271311, 36201575, 17145710]; MED18 [HINT, HPRD, HuRI, IntAct; PMID 12584197, 15989967, 25281560, 33707221, 33902107, 33958484, 33961781, 35271311, 36201575, 25416956, 31515488, 32296183]; MED19 [HINT, SPIKE; PMID 14576168, 15175163, 21729782, 25281560, 33961781, 35271311, 17145710]; MED26 [HINT, SPIKE; PMID 15175163, 21729782, 33961781, 17145710]; MED29 [HINT, HPRD, IntAct, SPIKE; PMID 14576168, 15175163, 15989967, 25281560, 33961781, 35271311, 17145710]; MED8 [HINT, HPRD; PMID 25281560, 33961781, 35271311, 12584197]; MED9 [HINT, SPIKE; PMID 14638676, 15175163, 33961781, 35271311, 17145710]

Intercellular roles and location: intracellular